Combinatorial CRISPR-Cas9 metabolic screens reveal critical redox control points dependent on the KEAP1-NRF2 regulatory axis.
Combinatorial CRISPR-Cas9 metabolic screens reveal critical redox control points dependent on the KEAP1-NRF2 regulatory axis. Dongxin Zhao, et al. Mol Cell. ;69(4):699-708.e7. PMC5819357, Figure 1

(A) Schematic pathway diagram of carbohydrate metabolism, and list of 51 targeted enzymes. (B) Schematic overview of the combinatorial CRISPR-Cas9 screening approach. A dual-gRNA library in which each element targets either gene-gene pairs or gene-scramble pairs, to assay dual and single gene perturbations, was constructed from array-based oligonucleotide pools. Competitive growth based screens were performed, and the relative abundance of dual-gRNAs were sampled over multiple time points. The fitness and genetic interactions were computed via a numerical Bayes model and key hits were validated using both competitive cell growth assays and measurement of metabolic fluxes. See also and .

Text mining of the figure suggests these Homo sapiens genes: MAL, ALDOB, TKT, TALDO1, HK1, PFKL, G6PD, PGD, HK2, HK3, PFKP, FBP2, ALDOC, H6PD, RPIA, TPI1, RPE, GCK, PFKM, ALDOA, PDHA1, DLD, GOT1, ME1, PDHA2, PDHB, PDHX, DLAT, GOT2, GAPDH, PGAM2, PKLR, ME2, MDH1, GAPDHS, ENO1, LDHA, PC, MDH2, LDHAL6B, PGK1, PGK2, ENO2, ENO3, LDHB, PGAM1, LDHC
